Illustration of polyP metabolism and pathway distributions in archaea
Bioinformatics Analysis of Metabolism Pathways of Archaeal Energy Reserves. Liang Wang, et al. Sci Rep. 2019;9:1034. PMC6355812, F1

Illustration of polyP metabolism and pathway distributions in archaea. (a) Red arrows represent synthesis pathways (PPK1 and Arp_C) that convert (phosphate)n to (phosphate)n+1 while deep blue arrows represent independent degradation pathways (PPGK, SurE, PPX, PAP, PPK2 and NadK) that break down (phosphate)n into (phosphate)n-1. Arp_C is an abbreviation of actin protein complex of ArpABCEFGH that shares the same Pfam domain actin (PF00022). (b) Eight polyP metabolism pathways and nine archaeal physiology types are presented. Full_Path (7 archaea) encompasses polyP-related six enzymes while No_Path (64 archaea) have lost all six enzymes from archaeal proteomes. Functional_Path (99 archaea) means archaea having PPK1 and at least one polyP-degrading enzyme. PPK1_PPK2 (18 archaea), PPK1_PAP (30 archaea), PPK1_SurE (88 archaea), PPK1_PPX (39 archaea), and PPK2_NADK (78 archaea) means archaea having PPK1 and the designated polyP-degrading enzyme. For each pathway, average proteome size (APS) and GC content were given at the bottom of each boxplot.

Candidate Homo sapiens genes, from OCR of the figure and alias matching: REG3A, NADK, MFAP1, PPP4C, WDTC1, NT5C2
